Regulog: MntR - Lactobacillaceae
Species: Lactobacillaceae
Database: RegPrecise 3
Biological process: Manganese homeostasis
Effector: Manganese ion, (Mn2+)
Regulator family: DtxR
Regulator type: Transcription factor
Regulation mode: repressor
Genomes: Lactobacillus plantarum WCFS1 (4 genes); Lactobacillus sakei subsp. sakei 23K (5 genes); Lactobacillus casei ATCC 334 (4 genes); Lactobacillus fermentum IFO 3956 (1 genes); Lactobacillus salivarius subsp. salivarius UCC118 (1 genes); Lactobacillus brevis ATCC 367 (2 genes); Lactobacillus reuteri JCM 1112 (1 genes); Lactobacillus rhamnosus GG (4 genes)
Most common sites: AAGTTAGGGAGACCTAAAAG, AAGTTAACTGCACCTAACAA, TTTGTAGGCATACCTAAAAA, AAGTTAGGTATACCTAAAAG, AAGTTAGGGCATCCTAAAAT, AAGTTAAGGGACCCAAAAAG

Regulated gene orthologs, most conserved first:
- mntH (Manganese transport protein MntH): 8 of 8 genomes (lp_2992, LSA1699, LSEI_2413, LAF_1828, LSL_0904, LVIS_0225, LAR_1743, LGG_02411)
- mntC (Manganese ABC transporter, permease protein): 4 of 8 genomes (lp_1095, LSA0180, LSEI_2423, LGG_02421)
- mntB (Manganese ABC transporter, ATP-binding protein): 4 of 8 genomes (lp_1096, LSA0181, LSEI_2422, LGG_02420)
- mntA (Manganese ABC transporter, substrate-binding protein): 4 of 8 genomes (lp_1097, LSA0182, LSEI_2421, LGG_02419)
